One subsystem of Published model T_Maritima, a genome-scale metabolic model of Thermotoga maritima MSB8: 15 reactions and 12 genes.
The model file names no subsystems; reactions are grouped by the subsystem or pathway that their identifiers have in BiGG, VMH, KEGG or MetaCyc, so a group may be only a fragment of its pathway.

- H+ + 2 Pyruvate -> (S)-2-Acetolactate + CO2 in the cytoplasm. acetolactate synthase (EC 2.2.1.6), encoded by TM_0548 and TM_0549.
- (R)-2,3-Dihydroxy-3-methylbutanoate + NADP+ <-> (S)-2-Acetolactate + H+ + NADPH in the cytoplasm. ketol-acid reductoisomerase (2,3-dihydroxy-3-methylbutanoate) (EC 1.1.1.383, 1.1.1.86), encoded by TM_0550.
- (R)-2,3-Dihydroxy-3-methylbutanoate -> 3-Methyl-2-oxobutanoate + H2O in the cytoplasm. dihydroxy-acid dehydratase (2,3-dihydroxy-3-methylbutanoate) (EC 4.2.1.9), encoded by TM_0551.
- 3-Methyl-2-oxobutanoate + Acetyl-CoA + H2O -> 3-Carboxy-3-hydroxy-4-methylpentanoate + CoA + H+ in the cytoplasm. 2-isopropylmalate synthase (EC 2.3.3.13), encoded by TM_0552 or TM_0553.
- 2-Isopropylmaleate + H2O <-> 3-Carboxy-3-hydroxy-4-methylpentanoate in the cytoplasm. 2-isopropylmalate hydratase (EC 4.2.1.33), encoded by TM_0554 and TM_0555.
- 2-Oxoglutarate + L-Valine <-> 3-Methyl-2-oxobutanoate + L-Glutamate in the cytoplasm. valine transaminase (EC 2.6.1.42, 2.6.1.6), encoded by TM_0831.
- 2-Oxoglutarate + L-Isoleucine <-> (S)-3-Methyl-2-oxopentanoate + L-Glutamate in the cytoplasm. isoleucine transaminase (EC 2.6.1.42), encoded by TM_0831.
- 2-Oxoglutarate + L-Leucine <-> 4-Methyl-2-oxopentanoate + L-Glutamate in the cytoplasm. leucine transaminase (EC 2.6.1.42, 2.6.1.6, 2.6.1.67), encoded by TM_0831.
- 3-Carboxy-2-hydroxy-4-methylpentanoate + NAD+ <-> 3-Carboxy-4-methyl-2-oxopentanoate + H+ + NADH in the cytoplasm. 3-isopropylmalate dehydrogenase reversible, encoded by TM_0556.
- 3-Carboxy-4-methyl-2-oxopentanoate + H+ -> 4-Methyl-2-oxopentanoate + CO2 in the cytoplasm. 2-Oxo-4-methyl-3-carboxypentanoate decarboxylation (EC 1.1.1.85), encoded by S_0001.
- 3-Carboxy-2-hydroxy-4-methylpentanoate <-> 2-Isopropylmaleate + H2O in the cytoplasm. 3-isopropylmalate dehydratase (EC 4.2.1.33), encoded by TM_0554 and TM_0555.
- L-Threonine -> 2-Oxobutanoate + Ammonium in the cytoplasm. L-threonine deaminase (EC 4.3.1.19), encoded by TM_0356.
- 2-Oxobutanoate + H+ + Pyruvate -> (S)-2-Aceto-2-hydroxybutanoate + CO2 in the cytoplasm. 2-aceto-2-hydroxybutanoate synthase (EC 2.2.1.6), encoded by TM_0548 and TM_0549.
- (S)-2-Aceto-2-hydroxybutanoate + H+ + NADPH <-> (R)-2,3-Dihydroxy-3-methylpentanoate + NADP+ in the cytoplasm. ketol-acid reductoisomerase (2-Acetolactate) (EC 1.1.1.86), encoded by TM_0550.
- (R)-2,3-Dihydroxy-3-methylpentanoate -> (S)-3-Methyl-2-oxopentanoate + H2O in the cytoplasm. Dihydroxy-acid dehydratase (2,3-dihydroxy-3-methylpentanoate) (EC 4.2.1.9), encoded by TM_0551.

Genes: TM_0548, TM_0549, TM_0551, TM_0831, TM_0556, TM_0554, TM_0555, TM_0552, TM_0553, TM_0550, S_0001, TM_0356

Subsystem: Valine, leucine, and isoleucine metabolism